myeloperoxidase (EC 1.11.2.2): catalytic mechanism

Myeloperoxidase (MPO) is a heterodimer, occurring in the azurophil granules of mammalian neutrophils catalyzes the hydrogen peroxide-mediated peroxidation of chloride ion to hypochlorite, an effective antibacterial, antifungal, and antiviral agent. MPO is a member of a homologous family of mammalian peroxidases that includes thyroid peroxidase, lactoperoxidase, and eosinophil peroxidase.
Reference protein: Myeloperoxidase, MPO (P05164) of Homo sapiens (Human)
Reaction: hydrogen peroxide (CHEBI:16240) + hydron (CHEBI:15378) + chloride (CHEBI:17996) => water (CHEBI:15377) + hypochlorous acid (CHEBI:24757)

Mechanism proposal 1 (rating 3 of 3): The myeloperoxidases can oxidise a range of substrates and the mechanism can be broken down into 3 steps, which are repeated for all of them: Peroxidase (FE3+) + H2O2 = Compound I (FE4+') + H20 Compound I (FE4+') + AH2 = Compound II (FE4+) + AH' Compound II (FE4+) + AH2 = Peroxidase (FE3+) + AH' 2AH' = A2H2 or A + AH2 The first step is carried out by a common mechanism through all the heme peroxidases whilst 2-4 vary depending on substrate. The first step is catalysed by residues on the distal side of the heme group. H2O2 enters the active site and binds to the heme Fe, histidine 95 of the small chain, and arginine 239 of the large chain. The oxygen of H2O2 that is bound to the Fe donates a proton to the NE of the histidine. The histidine then in turn donates the proton to the other H2O2 oxygen bound to the arginine. This leaves water bound to arginine and the oxidised Compound I. The mechanism of oxidisation of the substrate varies in steps 2-4.
Step 1. 
References: 2.3 Å Resolution X-ray Crystal Structure of the Bisubstrate Analogue Inhibitor Salicylhydroxamic Acid Bound to Human Myeloperoxidase: A Model for a Prereaction Complex with Hydrogen Peroxide†,‡ (PMID:8718890); Structure of the Green Heme in Myeloperoxidase (PMID:7840679); Redox properties of myeloperoxidase. (PMID:14599340); Unraveling the catalytic mechanism of lactoperoxidase and myeloperoxidase. (PMID:14622268)

Catalytic residues:
- His261 (His95 in PDB 1mhl chain B): proton shuttle (general acid/base)
- Arg405 (Arg239 in PDB 1mhl chain D, CATH 1.10.640.10): electrostatic stabiliser
